Pathway figure: Mechanism of modulation through PI3K-AKT pathway about Nepeta cataria L.’s extract in non-small cell lung cancer
Paper: Mechanism of modulation through PI3K-AKT pathway about Nepeta cataria L.’s extract in non-small cell lung cancer. Jiaxin Fan, et al. Oncotarget. 2017 May 9;8(19):31395-31405. PMC5458216, F7
Possible Homo sapiens genes, matched automatically to the figure's text: PTEN, SRC, MTOR, EIF4E, CRK

Caption: Different color shows different meanings: Red represents this protein upregulated, Green represents this protein downregulated, Yellow represents the proteins function.
